IMP biosynthesis via de novo pathway in Picosynechococcus sp. (strain ATCC 27264 / PCC 7002 / PR-6) (Agmenellum quadruplicatum)

Class: Purine metabolism

Sub-pathway: 5-amino-1-(5-phospho-D-ribosyl)imidazole from N(2)-formyl-N(1)-(5-phospho-D-ribosyl)glycinamide
Step 2 of 2: Phosphoribosylformylglycinamidine cyclo-ligase, gene purM (SYNPCC7002_A0345), UniProt B1XNH7, EC 6.3.3.1
  2-formamido-N(1)-(5-O-phospho-beta-D-ribosyl)acetamidine + ATP = 5-amino-1-(5-phospho-beta-D-ribosyl)imidazole + ADP + phosphate + H(+) [RHEA:23032]
  Location: Cytoplasm
  Evidence for the pathway: by sequence model

Sub-pathway: 5-amino-1-(5-phospho-D-ribosyl)imidazole-4-carboxamide from 5-amino-1-(5-phospho-D-ribosyl)imidazole-4-carboxylate
Step 1 of 2: Phosphoribosylaminoimidazole-succinocarboxamide synthase, gene purC (SYNPCC7002_A0317), UniProt B1XNE9, EC 6.3.2.6
  5-amino-1-(5-phospho-D-ribosyl)imidazole-4-carboxylate + L-aspartate + ATP = (2S)-2-[5-amino-1-(5-phospho-beta-D-ribosyl)imidazole-4-carboxamido]succinate + ADP + phosphate + 2 H(+) [RHEA:22628]
  Evidence for the pathway: by sequence model
